HIST1H1B: innate immunity interactions
Curated in InnateDB. Organism: Homo sapiens.

HIST1H1B interacts with HIST2H2AC (physical association). anti tag coimmunoprecipitation, epithelial cell, embryonic kidney cell line, PMID 17707232
HIST1H1B interacts with HIST3H2BB (physical association). anti tag coimmunoprecipitation, epithelial cell, embryonic kidney cell line, PMID 17707232
KLK3 interacts with HIST1H1B (physical association; KLK3 dna). chromatin immunoprecipitation assay, epithelial cell, prostate cancer cell line, PMID 17707232